References for The Wntless Protein (Wls) Family (TC 8.A.56)
===========================================================

Bänziger, C., D. Soldini, C. Schütt, P. Zipperlen, G. Hausmann, and K. Basler. (2006). Wntless, a conserved membrane protein dedicated to the secretion of Wnt proteins from signaling cells. Cell 125: 509-522.
Bartscherer, K., N. Pelte, D. Ingelfinger, and M. Boutros. (2006). Secretion of Wnt ligands requires Evi, a conserved transmembrane protein. Cell 125: 523-533.
Carette, J.E., C.P. Guimaraes, M. Varadarajan, A.S. Park, I. Wuethrich, A. Godarova, M. Kotecki, B.H. Cochran, E. Spooner, H.L. Ploegh, and T.R. Brummelkamp. (2009). Haploid genetic screens in human cells identify host factors used by pathogens. Science 326: 1231-1235.
Ching, W., H.C. Hang, and R. Nusse. (2008). Lipid-independent secretion of a Drosophila Wnt protein. J. Biol. Chem. 283: 17092-17098.
Franch-Marro, X., F. Wendler, S. Guidato, J. Griffith, A. Baena-Lopez, N. Itasaki, M.M. Maurice, and J.P. Vincent. (2008). Wingless secretion requires endosome-to-Golgi retrieval of Wntless/Evi/Sprinter by the retromer complex. Nat. Cell Biol. 10: 170-177.
Galli, L.M., N. Zebarjadi, L. Li, V.R. Lingappa, and L.W. Burrus. (2016). Divergent effects of Porcupine and Wntless on WNT1 trafficking, secretion, and signaling. Exp Cell Res 347: 171-183.
Gaspar, C.J., T. Gomes, J.C. Martins, M.N. Melo, C. Adrain, T.N. Cordeiro, and P.M. Domingos. (2023). Xport-A functions as a chaperone by stabilizing the first five transmembrane domains of rhodopsin-1. iScience 26: 108309.
Goodman, R.M., S. Thombre, Z. Firtina, D. Gray, D. Betts, J. Roebuck, E.P. Spana, and E.M. Selva. (2006). Sprinter: a novel transmembrane protein required for Wg secretion and signaling. Development 133: 4901-4911.
Gross, J.C., V. Chaudhary, K. Bartscherer, and M. Boutros. (2012). Active Wnt proteins are secreted on exosomes. Nat. Cell Biol. 14: 1036-1045.
Hausmann, G., C. Bänziger, and K. Basler. (2007). Helping Wingless take flight: how WNT proteins are secreted. Nat Rev Mol. Cell Biol. 8: 331-336.
Herr, P. and K. Basler. (2012). Porcupine-mediated lipidation is required for Wnt recognition by Wls. Dev Biol 361: 392-402.
Jeong, S.U., J.M. Park, S.Y. Yoon, H.S. Hwang, H. Go, D.M. Shin, H. Ju, C.O. Sung, J.L. Lee, G. Jeong, and Y.M. Cho. (2024). IFITM3-mediated activation of TRAF6/MAPK/AP-1 pathways induces acquired TKI resistance in clear cell renal cell carcinoma. Investig Clin Urol 65: 84-93.
Kim, H., S.M. Cheong, J. Ryu, H.J. Jung, E.H. Jho, and J.K. Han. (2009). Xenopus Wntless and the retromer complex cooperate to regulate XWnt4 secretion. Mol. Cell Biol. 29: 2118-2128.
Korkut, C., B. Ataman, P. Ramachandran, J. Ashley, R. Barria, N. Gherbesi, and V. Budnik. (2009). Trans-synaptic transmission of vesicular Wnt signals through Evi/Wntless. Cell 139: 393-404.
Pradhan-Sundd, T. and E.M. Verheyen. (2014). The role of Bro1- domain-containing protein Myopic in endosomal trafficking of Wnt/Wingless. Dev Biol 392: 93-107.
Tang, B.L. (2016). Are Wnts Retrogradely Transported to the ER? J Cell Physiol 231: 2315-2316.
Tang, X., Y. Wu, T.Y. Belenkaya, Q. Huang, L. Ray, J. Qu, and X. Lin. (2012). Roles of N-glycosylation and lipidation in Wg secretion and signaling. Dev Biol 364: 32-41.
Wolf, L. and M. Boutros. (2023). The role of Evi/Wntless in exporting Wnt proteins. Development 150:.
Xiao, Q., W. Rongfei, Z. Lingqiang, and H. Fuchu. (2015). The roles of signaling pathways in regulating kidney development. Yi Chuan 37: 1-7.